Automatic matches of the figure's words to Homo sapiens gene names (unchecked): CGAS, TBK1, IRF3, STAT3, CCL2, CCR2

Caption: Immunomodulatory effect of radiation on MDSCs. DNA damage resulted from radiation may activate two signaling pathways in MDSCs: cGAS-STING and JAK/STAT signaling pathways. Similar to signaling pathways in TAMs, JAK/STAT signaling and PI3K/AKT signaling pathway are activated in MDSCs caused by CSF-1/CSF-1R and CCL2/CCR2. Upon DNA damage, all of these damaged DNA including cytoplasmic DNA and mtDNA induced by IR can be recognized by cGAS, which then oligomerizes with DNA in the form of a 2:2 complex.– After binding to DNA, cGAS then exerts a catalytic role to promote the synthesis of the second messenger 2′3′-cyclic GMP–AMP (cGAMP). Binding of 2′3′-cGAMP stimulates STING and promotes the translocation to the Golgi which acivates TANK-binding kinase 1 (TBK1). TBK1 phosphorylates STING and promote the interferon regulatory factor 3 (IRF3) to translocate to the nucleus which triggers the expression of IFN-β gene. Parts of this figure were drawn with aid of Servier Medical Art (http://www.servier.com), licensed under a Creative Commons Attribution 3.0 Unported License
Paper: Radiotherapy combined with immunotherapy: the dawn of cancer treatment. Zengfu Zhang, et al. Signal Transduct Target Ther. 2022;7:258. PMC9338328, F6
Pathway figure: Radiotherapy combined with immunotherapy: the dawn of cancer treatment
